Pathway figure: Possible involvement of MRP5 in the regulation of the function of cardiovascular smooth muscle cells and cardiomyocytes via the NO/cGMP-signaling pathway
Paper: Expression and Localization of the Multidrug Resistance Protein 5 (MRP5/ABCC5), a Cellular Export Pump for Cyclic Nucleotides, in Human Heart. Peter Dazert, et al. Am J Pathol. 2003 Oct;163(4):1567-1577. PMC1868287, F6
Text mining of the figure suggests these Homo sapiens genes: PDE2A, PDE8A, PDE3A, PDE7A, PDE11A, PDE1A, NOS2, PDE3B, PDE4A, NOS3, PDE1C, NOS1, PDE7B, PDE9A, PDE6A, PDE6C, ABCC5, PDE10A, PDE4D, PDE4C, SGCB, PDE4B, PDE8B, PDE6B, PDE1B

Caption: Possible involvement of MRP5 in the regulation of the function of cardiovascular smooth muscle cells and cardiomyocytes via the NO/cGMP-signaling pathway. NO is formed by nitric oxide synthases in cardiovascular endothelial cells, eg, in response to an ischemic stimulus, and diffuses to cardiovascular smooth muscle cells as well as to the cardiac myocytes. In these cells it enhances the cellular levels of cGMP by stimulation of soluble guanylyl cyclases (sGC). Intracellular targets of the cGMP signal transduction pathway include cGMP-dependent protein kinases (PKGs), cGMP-gated ion channels, as well as cGMP-regulated cAMP phosphodiesterases (PDEs). The signal is terminated either by metabolic degradation of cGMP by PDEs or by ATP-dependent export of cGMP from the cell mediated by MRP5.
